Caption: Schematic diagram of the metabolic network surrounding the g6p node when cells are growing simultaneously on glucose and gluconate. The PPP split ratio is defined as v3/v1. g3p, glyceraldehyde-3-phosphate; TCA, tricarboxylic acid.
Paper: 13C-Labeled Gluconate Tracing as a Direct and Accurate Method for Determining the Pentose Phosphate Pathway Split Ratio in Penicillium chrysogenum. Roelco J. Kleijn, et al. Appl Environ Microbiol. 2006 Jul;72(7):4743-4754. PMC1489366, F1
Pathway figure: Schematic diagram of the metabolic network surrounding the g6p node when cells are growing simultaneously on glucose and gluconate
